Caption: Changes in the insulin signaling pathway. Ellipses indicate those proteins involved in the insulin signaling pathway (red, upregulated proteins in MT group; green, downregulated proteins in MT group).
Paper: Integrated metabolomics and transcriptomics reveal the anti-aging effect of melanin from Sepiella maindroni ink (MSMI) on D-galactose-induced aging mice. Yueyue Zhou, et al. Aging (Albany NY). 2021 Apr 30;13(8):11889-11906. PMC8109126, F5
Pathway figure: Changes in the insulin signaling pathway
